Caption: Recommended synthetic pathway to afford a desired maleamide from maleic anhydride
Paper: Maleic Anhydride and Its Derivatives: A Brief Review of Reactivity and Properties in Radical (Co)Polymerizations. Michael‐Phillip Smith, et al. Macromol Rapid Commun. 2025 Oct 08;46(24). PMC12713618, F15
Pathway figure: Maleic Anhydride and Its Derivatives: A Brief Review of Reactivity and Properties in Radical (Co)Polymerizations
